Curated chemical-gene interactions, Comparative Toxicogenomics Database
Organism: Homo sapiens

The compound analog affects the expression of mRNA:
- GATA5, SFRP1, SFRP4, SFRP5 (PMID 17463086)

The compound analog results in increased expression of mRNA:
- GATA5, SFRP1, SFRP2, SFRP4 (PMID 19934284)

The compound analog affects the methylation of promoter:
- SFRP1, SFRP2 (PMID 19934284)

The compound analog affects the methylation of protein:
- H3-4 (PMID 17463086)

The compound analog results in increased methylation of protein:
- H3-4 (PMID 19934284)

The compound analog results in decreased activity of protein:
- KDM1A (PMID 17463086)

Effects on cell and tissue processes:
- the compound results in increased cell population proliferation, in Skin, Epithelial Cells, Cells, Cultured (PMID 7271315)

Compound: Polyamines (MeSH D011073)
